A biochemical reaction

Equation:
(22S)-22-Hydroxycampest-4-en-3-one + NADPH + H+ <=> 22alpha-Hydroxy-5alpha-campestan-3-one + NADP+

Compounds:
* NADPH (C00005, C21H30N7O17P3)
* NADP+ (C00006, C21H29N7O17P3)
* H+ (C00080, H)
* (22S)-22-Hydroxycampest-4-en-3-one (C15796, C28H46O2)
* 22alpha-Hydroxy-5alpha-campestan-3-one (C15797, C28H48O2)

Substrate-product pairs:
* NADPH / NADP+ (RC00001)
* (22S)-22-Hydroxycampest-4-en-3-one / 22alpha-Hydroxy-5alpha-campestan-3-one (RC00145)

Pathways:
* Brassinosteroid biosynthesis (map00905)
* Metabolic pathways (map01100)
* Biosynthesis of secondary metabolites (map01110)

Modules:
* Castasterone biosynthesis, plants, campesterol => castasterone (M00371)

This reaction is 22alpha-hydroxy-5alpha-campestan-3-one:NADP+ delta4-oxidoreductase.
KEGG reaction R07447

Enzymes:
* 1.3.1.31 2-enoate reductase (EC 1.3.1.22)

Orthologs:
* steroid 5-alpha-reductase (DET2, K09591): Arabidopsis DET2

Cross-references:
* RHEA: 69990
